Caption: Schematic overview of the three major bile salt pathways throughout vertebrate evolution. All bile acids are derived from cholesterol, a 27-carbon molecule. In early fish, e.g., hagfish and sea lamprey, a 7α-hydrocholesterol is converted to 5α-bile alcohols, followed by conversion to 5α-bile alcohol sulfate. The production of bile salts in mammals, birds, cartilaginous fish, and in some teleost and amphibians is dependent on the conversion of 7α-hydrocholesterol into 5β-bile alcohol. In cartilaginous fish, mainly, but also in some teleost and amphibians, 5β-bile alcohol is further converted to 5β-bile alcohol sulfates (“Later pathway”). In mammals and birds, as depicted in the “Recent pathway,” bile salt production involves the conversion of 5β-bile alcohol to 24-carbon bile acids in the liver (cholic acid and chenodeoxycholic acid) by cytochrome P450-mediated oxidation. When these bile acids are secreted into the lumen of the intestine, cholic acid and chenodeoxycholic acid are converted, by colonic bacteria, to the secondary bile acids deoxycholic acid and lithocholic acid, respectively. While secondary bile acids in higher concentrations are potentially toxic to cells, they can, together with primary bile acids, be taken up into the blood stream and liver for re-secretion. In all pathways, the production of 7α-hydroxylation is the rate-limiting step in these reactions. Figure based on Ekins et al. ().
Paper: Evolutionary Origin of the Interferon–Immune Metabolic Axis: The Sterol–Vitamin D Link. Harry Newmark, et al. Front Immunol. 2017;8:62. PMC5298971, F4
Pathway figure: Schematic overview of the three major bile salt pathways throughout vertebrate evolution
